Transcription factor: ABL1 (ABL proto-oncogene 1, non-receptor tyrosine kinase)
Species: Homo sapiens
Database: OmniPath curated transcription factor targets

Targets, with the resources that list them (10):
- CDKN1A (cyclin dependent kinase inhibitor 1A): CollecTRI, TRRUST; PMID 11753601, 9916993
- PIM1 (Pim-1 proto-oncogene, serine/threonine kinase): CollecTRI, TRRUST; PMID 15145216
- CSF1 (colony stimulating factor 1): CollecTRI, TRRUST; PMID 18619508, 23418320
- BCL6 (BCL6 transcription repressor): CollecTRI, TRRUST; PMID 15509806
- TP53 (tumor protein p53): CollecTRI, GOA, TRRUST; PMID 11753601, 15865930
- CCND2 (cyclin D2): CollecTRI, TRRUST; PMID 15509806
- JUN (Jun proto-oncogene, AP-1 transcription factor subunit): CollecTRI, TRRUST; PMID 15145216, 19357699
- BAX (BCL2 associated X, apoptosis regulator): CollecTRI, TRRUST; PMID 11753601
- BCL2 (BCL2 apoptosis regulator): CollecTRI, TRRUST; PMID 11753601
- FOXO3 (forkhead box O3): CollecTRI, TRRUST; PMID 15509806
